Complex: PU.1-SIN3A-HDAC complex
Species: Homo sapiens
Database: CORUM
Functions: DNA binding; nucleus; DNA topological change; protein deacetylation; negative regulation of DNA-templated transcription; chromosome organization
Purification: anti tag coimmunoprecipitation
Reference: PMID 11593411

Subunits (3):
- HDAC1 (histone deacetylase 1): Histone deacetylase 1
- SIN3A (SIN3 transcription regulator family member A): Paired amphipathic helix protein Sin3a
- SPI1 (Spi-1 proto-oncogene): Transcription factor PU.1
